Pathway figure: Schematic depiction of copper and platinum distribution in tumor cell
Paper: Activity and Trafficking of Copper-Transporting ATPases in Tumor Development and Defense against Platinum-Based Drugs. Raffaella Petruzzelli, et al. Cells. 2019 Sep;8(9):1080. PMC6769697, F1
Candidate Homo sapiens genes, from OCR of the figure and alias matching: ATP7B, ATP7A, LOX, ATOX1, CCS, COX17, SOD1

Caption: Schematic depiction of copper and platinum distribution in tumor cell. Copper (Cu) and cisplatin (Pt) taken up via CTR1 (red) are transferred to chaperones ATOX1, CCS and COX17, which ferry Cu or Pt derivates (black dash arrows) to ATP7A/B (blue) in the Golgi, to Cu–Zn superoxide dismutase (magenta) in the cytosol and to cytochrome c oxidase (green) in the mitochondria respectively. In the Golgi ATP7A/B load Cu on newly synthesized cuproenzyme lysyl oxidase (LOX, orange ball), which traffics along the biosynthetic pathway (orange arrows). Metallated LOX is secreted to the cell exterior (orange arrows), where it promotes migration and invasion (orange dash arrow) of the malignant cell. A significant increase in intracellular Pt induces export of ATP7A/B (blue arrow) towards vesicular compartment and cell membrane where ATP7A/B drives the sequestration and efflux of excessive Pt. Bold black arrows indicate Pt/Cu translocation across the membrane.
